2-Hydroxy-3-oxopropane-1-sulfonate (cpd31357) in ModelSEED biochemistry

formula C3H5O5S, charge -1, mass 153.9936; SMILES O=C(CO)CS(=O)(=O)[O-]; InChIKey MZULZEBLIRPPES-UHFFFAOYSA-M

Synonyms: 2-hydroxy-3-oxopropane 1-sulfonate; 3-Sulfolactaldehyde; 3-sulfolactaldehyde; CPD-18717

KEGG C20798; MetaCyc CPD-18717; ChEBI 77135

Formed in:
- NAD + 2,3-Dihydroxypropane-1-sulfonate <=> NADH + H+ + 2-Hydroxy-3-oxopropane-1-sulfonate (rxn40453, EC 1.1.1.373)
- 6-deoxy-6-sulfo-D-fructose 1-phosphate <=> Glycerone-phosphate + 2-Hydroxy-3-oxopropane-1-sulfonate (rxn42916, EC 4.1.2.57)